Caption: Diversity of the starch biosynthesis pathway among organs(adapted from Comparot-Moss and Denyer, 2009 []). Starch biosynthetic pathway in A: photosynthetic tissues; B: storage tissues and C: the Poaceae endosperm. Abbreviations for enzymes (blue or black, corresponding to enzymes included or not included in our study, respectively) are Susy, sucrose synthase; UGPase, UDP glucose pyrophosphorylase; PGM, phosphoglucomutase; FK, fructokinase; PGI, phosphoglucose isomerase; Ppiase, pyrophosphatase; AGPase, ADP glucose pyrophosphorylase; GBSS, granule bound starch synthase; SS, starch synthase; BE, starch-branching enzyme; DBE, debranching enzyme; PHO, phosphorylase.
Paper: Molecular evolution accompanying functional divergence of duplicated genes along the plant starch biosynthesis pathway. Odrade Nougué, et al. BMC Evol Biol. 2014;14:103-103. PMC4041918, F1
Pathway figure: Diversity of the starch biosynthesis pathway among organs(adapted from Comparot-Moss and Denyer, 2009 )
